A drug

[Properties]
Formula: C14H16N4O3
Exact mass: 288.1222
Mol weight: 288.30

[Efficacy]
Antibacterial, Nucleic acid biosynthesis inhibitor

[Targets]
DNA gyrase

[Class]
Antibacterial
DG01550  Quinolone

This drug is Piromidic acid (JAN/INN).
KEGG drug D01431
Also called: Panacid (TN)

[Classification]
Anatomical Therapeutic Chemical (ATC) classification > J ANTIINFECTIVES FOR SYSTEMIC USE > J01 ANTIBACTERIALS FOR SYSTEMIC USE > J01M QUINOLONE ANTIBACTERIALS > J01MB Other quinolones > J01MB03 Piromidic acid
Drug groups > Antibacterial > DG01550  Quinolone
Antimicrobials > Antibacterials > Nucleic acid synthesis inhibitor > Other quinolone
Antimicrobials abbreviations > Antibacterials > Nucleic acid synthesis inhibitor > Other quinolone

[Comment]
ATC code: J01MB03

[Cross-references]
CAS: 19562-30-2
PubChem: 7848494
ChEBI: 32019
LigandBox: D01431
J-GLOBAL: J3.146A
